Curated chemical-gene interactions, Comparative Toxicogenomics Database
Organism: Mus musculus

Interactions in context:
- the compound inhibits the reaction [arsenite results in increased expression of ACTA2 protein] (PMID 38703806)
- the compound inhibits the reaction [arsenite results in increased expression of COL1A1 protein] (PMID 38703806)
- the compound inhibits the reaction [arsenite results in increased expression of COL3A1 protein] (PMID 38703806)
- the compound inhibits the reaction [arsenite results in increased expression of VIM protein] (PMID 38703806)

Effects on cell and tissue processes:
- the compound inhibits the reaction [[arsenite affects amino acid metabolic process] which results in increased abundance of Ornithine], in Serum (PMID 38703806)
- the compound inhibits the reaction [[arsenite affects amino acid metabolic process] which results in increased abundance of Ornithine], in Lung (PMID 38703806)
- the compound inhibits the reaction [[arsenite affects amino acid metabolic process] which results in increased abundance of Proline], in Serum (PMID 38703806)
- the compound inhibits the reaction [[arsenite affects amino acid metabolic process] which results in increased abundance of Proline], in Lung (PMID 38703806)
- the compound inhibits the reaction [arsenite results in increased collagen fibril organization], in Lung (PMID 38703806)
- the compound inhibits the reaction [[arsenite affects collagen metabolic process] which results in increased abundance of Hydroxyproline], in Lung (PMID 38703806)
- the compound inhibits the reaction [[arsenite affects collagen metabolic process] which results in increased abundance of Hydroxyproline], in Serum (PMID 38703806)

Compound: H3B-120 (MeSH C000718013)
